Signaling with Wnt (Canonical) ( C. elegans endoderm induction Wnt signaling pathway Diagram )

Organism: Caenorhabditis elegans
Source: INOH (Pathway Commons 12) MI0018527

References, PMID: 15473860

Child pathways:
- Stabilization and accumulation of cytoplasmic beta-catenin (Canonical) ( C. elegans endoderm induction Wnt signaling pathway Diagram ) (followed by: )

Steps, following the curated links (steps without a link are placed after those that make their inputs):

1. Translocation
beta-catenin [cytosol] → beta-catenin [nucleus]
Where:
  beta-catenin: family of Homo sapiens CTNNB1; Caenorhabditis elegans wrm-1; Drosophila melanogaster arm; Xenopus laevis ctnnb1.L
References, PMID: 15473860
Next: step 9, step 3

2. Dissociation
Groucho:TCF → Groucho + TCF
Takes place in: nucleus
Where:
  Groucho:TCF = complex of Groucho, TCF
  Groucho: family of Homo sapiens TLE4, TLE3, TLE2, TLE1; Caenorhabditis elegans unc-37; Xenopus laevis tle4.S
  TCF: family of Homo sapiens TCF7, LEF1, TCF7L2, TCF7L1; Caenorhabditis elegans pop-1; Drosophila melanogaster pan; Xenopus laevis tcf7l1.L
References, PMID: 15473860
Follows, from another pathway: Signaling without Wnt (Canonical) ( C. elegans endoderm induction Wnt signaling pathway Diagram )
Next: step 9, step 3

3. Binding
beta-catenin + TCF → beta-catenin:TCF {form 1}
Takes place in: nucleus
Where:
  beta-catenin:TCF {form 1} = complex of TCF, beta-catenin
References, PMID: 15473860
Next: step 4

4. Binding
Wnt target gene {form 1} + beta-catenin:TCF {form 1} → beta-catenin:TCF and DNA {form 1}
Takes place in: nucleus
Where:
  Wnt target gene {form 1} = complex of regulatory region of Wnt target gene (IGS_0000036), coding region of Wnt target gene (IMR_0100839)
  beta-catenin:TCF and DNA {form 1} = complex of Wnt target gene {form 1}, beta-catenin:TCF {form 1}
References, PMID: 15473860
Next: step 7, step 5, step 6, step 8

5. Transcription
Template: coding region of Wnt target gene (IMR_0100839)
Product: transcript of Wnt target gene (IGS_0000037) (RNA)
Takes place in: nucleus
References, PMID: 15473860

6. Binding
Brg1 (SMARCA4) + beta-catenin:TCF {form 1} → Brg1:beta-catenin:TCF
Takes place in: nucleus
Where:
  Brg1:beta-catenin:TCF = complex of beta-catenin:TCF {form 1}, Brg1 (SMARCA4)
References, PMID: 15473860, 11532957

7. Binding
Legless + Pygopus + beta-catenin:TCF {form 1} → Pygopus:Legless:beta-catenin:TCF
Takes place in: nucleus
Where:
  Legless: any of BCL9
  Pygopus: any of PYGO2, PYGO1
  Pygopus:Legless:beta-catenin:TCF = complex of Legless, Pygopus, beta-catenin:TCF {form 1}
References, PMID: 11955446, 15473860, 12015286, 11988739

8. Binding
CBP + beta-catenin → CBP:beta-catenin {form 2}
Takes place in: nucleus
Where:
  CBP: any of EP300, CREBBP
  CBP:beta-catenin {form 2} = complex of CBP, beta-catenin
References, PMID: 10775268, 10769018, 15473860

9. Binding
Smad4 + TCF + beta-catenin → beta-catenin:TCF:Smad4 {form 1}
Takes place in: nucleus
Where:
  Smad4: any of SMAD4
  beta-catenin:TCF:Smad4 {form 1} = complex of beta-catenin, TCF, Smad4
References, PMID: 14755243, 10693808, 10890911, 15292219
Next: step 10

10. Binding
Wnt and TGF-beta target gene {form 2} + beta-catenin:TCF:Smad4 {form 1} → beta-catenin:TCF and DNA {form 3}
Takes place in: nucleus
Where:
  Wnt and TGF-beta target gene {form 2} = complex of coding region of Wnt and TGF-beta target gene (IMR_0100839), regulatory region of Wnt and TGF-beta target gene (IGS_0000036)
  beta-catenin:TCF and DNA {form 3} = complex of Wnt and TGF-beta target gene {form 2}, beta-catenin:TCF:Smad4 {form 1}
References, PMID: 14755243, 10693808, 10890911, 15292219
Next: step 11

11. Transcription
Template: coding region of Wnt and TGF-beta target gene (IMR_0100839)
Product: transcript of Wnt and TGF-beta target gene (IGS_0000037) (RNA)
Takes place in: nucleus
References, PMID: 14755243, 10693808, 10890911, 15292219

12. Binding
Arrow/LRP5/6 [integral component of plasma membrane] + Frizzled [integral component of plasma membrane] + Wnt {palmitoylated} [extracellular] → Wnt:Frizzled:Arrow/LRP5/6 [plasma membrane]
Where:
  Arrow/LRP5/6: family of Homo sapiens LRP6, LRP5; Drosophila melanogaster arr
  Frizzled: family of Homo sapiens O16147, FZD9, FZD7, FZD1, FZD8, FZD2, FZD10, FZD5, FZD4, FZD3, FZD6; Drosophila melanogaster fz2
  Wnt: family of Homo sapiens WNT10A, WNT1, WNT5B, WNT7A, WNT8A, WNT11, WNT10B, WNT7B, WNT4, WNT3A, WNT3, WNT9B, WNT9A, WNT8B, WNT2B, WNT2, WNT16, WNT5A, WNT6; Caenorhabditis elegans mom-2; Drosophila melanogaster wg
  Wnt:Frizzled:Arrow/LRP5/6 = complex of Frizzled, Wnt {palmitoylated}, Arrow/LRP5/6
References, PMID: 15473860, 12205098, 8717036, 11029008, 11029007, 11029006
Follows, from another pathway: Wnt secretory pathway (Canonical) ( C. elegans endoderm induction Wnt signaling pathway Diagram )

Members (sub-pathways included) (5): apr-1, mom-2, pop-1, unc-37, wrm-1
Homo sapiens genes: APC, AXIN1, AXIN2, BCL9, CREBBP, CSNK1E, CTNNB1, DVL1, DVL1P1, DVL2, DVL3, EP300, FRAT1, FRAT2, FZD1, FZD10, FZD2, FZD3, FZD4, FZD5, FZD6, FZD7, FZD8, FZD9, GSK3B, IGS_0000036, IGS_0000037, IMR_0100839, LEF1, LRP5, LRP6, O16147, PYGO1, PYGO2, SMAD4, SMARCA4, TCF7, TCF7L1, TCF7L2, TLE1, TLE2, TLE3, TLE4, WNT1, WNT10A, WNT10B, WNT11, WNT16, WNT2, WNT2B, WNT3, WNT3A, WNT4, WNT5A, WNT5B, WNT6, WNT7A, WNT7B, WNT8A, WNT8B, WNT9A, WNT9B
Drosophila melanogaster genes: Apc, Axn, arm, arr, dsh, fz2, pan, wg
Xenopus laevis genes: apc.L, axin1.L, csnk1e.L, ctnnb1.L, frat2.S, tcf7l1.L, tle4.S